Arsenic
Clarias batrachus, Comparative Toxicogenomics Database, MeSH D001151

Arsenic affects the localization of protein:
- MAPK1, MAPK3 (PMID 21798276)
- NCF1 (PMID 19782097)

Arsenic results in increased activity of protein:
- CASP3 (PMID 19782097)
- CAT (PMID 16427696)

Arsenic results in increased phosphorylation of protein:
- MAPK1, MAPK3 (PMID 21798276)

Arsenic results in increased expression of protein:
- CAPN2 (PMID 21798276)

Arsenic results in decreased activity of protein:
- GSR (PMID 16427696)

Arsenic results in increased cleavage of protein:
- PARP1 (PMID 19782097)

Interactions in context:
- Egtazic Acid inhibits the reaction [Arsenic results in increased expression of CAPN2 protein] (PMID 21798276)
- Nifedipine inhibits the reaction [Arsenic results in increased expression of CAPN2 protein] (PMID 21798276)
- U 0126 inhibits the reaction [Arsenic results in increased expression of CAPN2 protein] (PMID 21798276)
- Verapamil inhibits the reaction [Arsenic results in increased expression of CAPN2 protein] (PMID 21798276)
- Acetylcysteine inhibits the reaction [Arsenic results in increased activity of CASP3 protein] (PMID 19782097)
- Dimethyl Sulfoxide inhibits the reaction [Arsenic results in increased activity of CASP3 protein] (PMID 19782097)
- U 0126 inhibits the reaction [Arsenic results in increased activity of CASP3 protein] (PMID 21798276)
- Acetylcysteine inhibits the reaction [Arsenic results in increased activity of CAT protein] (PMID 16427696)
- Acetylcysteine inhibits the reaction [Arsenic results in decreased activity of GSR protein] (PMID 16427696)
- acetovanillone inhibits the reaction [Arsenic affects the localization of MAPK1 protein] (PMID 21798276)
- acetovanillone inhibits the reaction [Arsenic results in increased phosphorylation of MAPK1 protein] (PMID 21798276)
- Acetylcysteine inhibits the reaction [Arsenic affects the localization of MAPK1 protein] (PMID 21798276)
- Acetylcysteine inhibits the reaction [Arsenic results in increased phosphorylation of MAPK1 protein] (PMID 21798276)
- diphenyleneiodonium inhibits the reaction [Arsenic affects the localization of MAPK1 protein] (PMID 21798276)
- diphenyleneiodonium inhibits the reaction [Arsenic results in increased phosphorylation of MAPK1 protein] (PMID 21798276)
- Egtazic Acid inhibits the reaction [Arsenic affects the localization of MAPK1 protein] (PMID 21798276)
- Egtazic Acid inhibits the reaction [Arsenic results in increased phosphorylation of MAPK1 protein] (PMID 21798276)
- Nifedipine inhibits the reaction [Arsenic affects the localization of MAPK1 protein] (PMID 21798276)
- Nifedipine inhibits the reaction [Arsenic results in increased phosphorylation of MAPK1 protein] (PMID 21798276)
- U 0126 inhibits the reaction [Arsenic affects the localization of MAPK1 protein] (PMID 21798276)
- U 0126 inhibits the reaction [Arsenic results in increased phosphorylation of MAPK1 protein] (PMID 21798276)
- Verapamil inhibits the reaction [Arsenic affects the localization of MAPK1 protein] (PMID 21798276)
- Verapamil inhibits the reaction [Arsenic results in increased phosphorylation of MAPK1 protein] (PMID 21798276)
- acetovanillone inhibits the reaction [Arsenic affects the localization of MAPK3 protein] (PMID 21798276)
- acetovanillone inhibits the reaction [Arsenic results in increased phosphorylation of MAPK3 protein] (PMID 21798276)
- Acetylcysteine inhibits the reaction [Arsenic affects the localization of MAPK3 protein] (PMID 21798276)
- Acetylcysteine inhibits the reaction [Arsenic results in increased phosphorylation of MAPK3 protein] (PMID 21798276)
- diphenyleneiodonium inhibits the reaction [Arsenic affects the localization of MAPK3 protein] (PMID 21798276)
- diphenyleneiodonium inhibits the reaction [Arsenic results in increased phosphorylation of MAPK3 protein] (PMID 21798276)
- Egtazic Acid inhibits the reaction [Arsenic affects the localization of MAPK3 protein] (PMID 21798276)
- Egtazic Acid inhibits the reaction [Arsenic results in increased phosphorylation of MAPK3 protein] (PMID 21798276)
- Nifedipine inhibits the reaction [Arsenic affects the localization of MAPK3 protein] (PMID 21798276)
- Nifedipine inhibits the reaction [Arsenic results in increased phosphorylation of MAPK3 protein] (PMID 21798276)
- U 0126 inhibits the reaction [Arsenic affects the localization of MAPK3 protein] (PMID 21798276)
- U 0126 inhibits the reaction [Arsenic results in increased phosphorylation of MAPK3 protein] (PMID 21798276)
- Verapamil inhibits the reaction [Arsenic affects the localization of MAPK3 protein] (PMID 21798276)
- Verapamil inhibits the reaction [Arsenic results in increased phosphorylation of MAPK3 protein] (PMID 21798276)
- acetovanillone inhibits the reaction [Arsenic affects the localization of NCF1 protein] (PMID 19782097)
- diphenyleneiodonium inhibits the reaction [Arsenic affects the localization of NCF1 protein] (PMID 19782097)
